An Integrated Approach to Uncover Driver Genes in Breast Cancer Methylation Genomes
An Integrated Approach to Uncover Driver Genes in Breast Cancer Methylation Genomes. Xiaopei Shen, et al. PLoS One. 2013;8(4):e61214. PMC3620319, Figure 3

The downstream genes with functional consequence in the KEGG “pathway in cancer” were selected. The purple arrows imply the relationship between driver gene and its downstream genes, and the dark arrows were collected from “pathway in cancer” of KEGG. The up-regulated genes are labeled with red color and the down-regulated genes are labeled with green color.

Candidate Homo sapiens genes, from OCR of the figure and alias matching: HDAC1, E2F2, TRAF2
